Dodecanol
Danio rerio, Comparative Toxicogenomics Database, MeSH D007851

Effects on cell and tissue processes:
- [azo rubin S affects lipid metabolic process] which results in increased abundance of Dodecanol, in Embryo, Nonmammalian (PMID 35146542)
